Pathway figure: Breast Cancer Immunotherapy: Facts and Hopes
Paper: Breast Cancer Immunotherapy: Facts and Hopes. Leisha A. Emens. Clin Cancer Res. ;24(3):511-520. PMC5796849, Figure 3
Possible Homo sapiens genes, matched automatically to the figure's text: ERBB2, CD274, PDCD1, CDK4

Caption: Because blockade of the PD-1/PD-L1 pathway has clear activity in multiple cancer, many regard it as a fundamental component of future cancer immunotherapies. Current clinical efforts are focused on developing immunotherapy combinations, many based on PD-1/PD-L1 blockade, that convert nonresponders to responders, deepen responses that do occur, and surmount acquired immunotherapy resistance. Other combinations, some of which include PD-1/PD-L1 blockade, are also in development. Abbreviations: PD-1=programmed death receptor-1; PD-L1=programmed death ligand-1; chemo=chemotherapy; HER-2=human epidermal growth factor receptor-2; Rx=therapy; MEKi=mitogen-activated protein kinase (MAPK) kinase (MEK) inhibitor; CDK4/6i=cyclin-dependent kinase 4/6 inhibitor; PARPi=poly (adenosine diphosphate (ADP)-ribose polymerase inhibitor; IDOi=indoleamine 2,3 dioxygenase inhibitor, XRT=radiotherapy.
